BRD3 (bromodomain containing 3)
Signalling relations curated in SPIKE. Organism: Homo sapiens.

Interacts with: SYVN1 (IP) [PMID 16713569]; SIAH1 (IP) [PMID 16713569]